COL17A1: pathway-derived functional interactions
Reactome functional interaction network. Organism: Homo sapiens.

COL17A1 acts on [catalysis, same complex] FYN.
COL17A1 is acted on by [catalysis, same complex, shared input] PTK2, PTK2B.
COL17A1 is acted on by [catalysis] ADAM10, ADAM17, ADAM9, CRTAP, P3H1, PPIB.
COL17A1 is functionally linked, without direction, to [same complex, shared input] ACTB, ACTBL2, ACTG1, ACTN1, ACTN2, ACTN4, CAV1, CD151, DMBT1, FLNA, FLNB, ITGA1, ITGA10, ITGA11, ITGA2, ITGA2B, ITGA3, ITGA4, ITGA5, ITGA6, ITGA7, ITGA8, ITGA9, ITGAD, ITGAE, ITGAL, ITGAM, ITGAV, ITGAX, ITGB1, ITGB2, ITGB4, ITGB5, ITGB6, ITGB7, ITGB8, ITGBL1, LAMA3, LAMB3, LAMC2, PLEC, SERPINH1, VCL.
COL17A1 is functionally linked, without direction, to [same complex] FN1, LAMA1, LAMA2, LAMA4, LAMA5, LAMB1, LAMB2, LAMB4, LAMC1, LAMC3, NTN4.
COL17A1 is functionally linked, without direction, to [shared input] LIMS1, PARVA, PARVB.